PIPOX (Homo sapiens): relations recorded in KEGG
These relations were computed from reaction records, so a cited paper may support only one of the underlying steps.

PIPOX catalyses a step that follows the step catalysed by AOC1; CAT; CYP2D6; DDO; GLDC; GPD2; HMOX1; HMOX2; L2HGDH; SUOX.
PIPOX catalyses a step that precedes the step catalysed by GARS1 [PMID 10642506]; GCDH; GPD2; GPX6 [PMID 10642506, 10772957].